HSPA13
Organism: Homo sapiens
Identifier: P48723
Protein name: Heat shock 70 kDa protein 13

Regulation collected from pathway and interaction resources:
- Binding partners, no direction known: SGTA [HuRI, IntAct; PMID 25416956, 32296183]; SGTB [HINT, HuRI, IntAct; PMID 35914814, 32296183]; UBQLN1 [HINT, HPRD, HuRI, IntAct, SPIKE; PMID 35914814, 16189514, 21988832, 25416956, 32296183, 16713569]; UBQLN2 [BioGRID, HINT, HPRD, HuRI, IntAct, SPIKE; PMID 10675567, 35914814, 32296183, 16713569]; UBQLN4 [HINT, HPRD, SPIKE; PMID 35914814, 16713569]

Intercellular roles and location: intracellular